One subsystem of Human-GEM, a genome-scale metabolic model of Homo sapiens: 23 reactions and 25 genes.

- ATP + H+ + selenate -> adenylylselenate + PPi in the cytosol. ATP:selenate adenylyltransferase (EC 2.7.7.4), no gene assigned.
- adenylylselenate + ATP -> 3-phosphoadenylylselenate + ADP + H+ in the cytosol. ATP:adenylylsulfate 3'-phosphotransferase (EC 2.7.1.25), encoded by PAPSS1 or PAPSS2.
- 3-phosphoadenylylselenate + NADPH -> H+ + NADP+ + PAP + selenite in the cytosol. 3-phosphoadenylylselenate reduction, no gene assigned.
- 4 H+ + 3 NADPH + selenite <-> 3 H2O + 3 NADP+ + selenide in the cytosol. hydrogen selenide:NADP+ oxidoreductase (EC 1.8.1.9), encoded by TXNRD2 or TXNRD3 or TXNRD1.
- ATP + H2O + selenide -> AMP + Pi + selenophosphate in the cytosol. ATP:selenide, water phosphotransferase (EC 2.7.9.3), encoded by SEPHS1 or SEPHS2.
- alanine + H+ + pyridoxal-phosphate + selenide <-> pyridoxine-phosphate + selenocysteine in the cytosol. L-selenocysteine selenide-lyase (L-alanine-forming) (EC 4.4.1.16), encoded by SCLY.
- H2O + selenocystathionine <-> 2-oxobutyrate + H+ + NH3 + selenocysteine in the cytosol. Selenocystathionine Lysteine-lyase (deaminating) (EC 4.4.1.1), encoded by CTH.
- H2O + selenomethionine <-> 2-oxobutyrate + H+ + methaneselenol + NH3 in the cytosol. Selenomethionine methanethiol-lyase (deaminating) (EC 4.4.1.1), encoded by CTH.
- H+ + SAH + se-methyl-L-selenocysteine <-> SAM + selenocysteine in the cytosol. S-Adenosyl-L-methionine:thiol S-methyltransferase (EC 2.1.1.9), no gene assigned.
- H2O + selenocystathionine -> selenohomocysteine + serine in the cytosol. L-Serine hydro-lyase (adding homocysteine) (EC 4.2.1.22), encoded by CBS.
- H2O + se-adenosyl-L-selenohomocysteine <-> adenosine + selenohomocysteine in the cytosol. Se-Adenosylselenohomocysteine hydrolase (EC 3.13.2.1), encoded by AHCY or AHCYL2.
- H+ + NADPH + O2 + selenomethionine -> H2O + NADP+ + selenomethionine-se-oxide in the cytosol. flavin-containing monooxygenase (selenomethionine) (EC 1.14.13.8), encoded by FMO3 or FMO1 or FMO4 or FMO2 or FMO5. PMID 17173378, 15037206.
- ATP + H2O + selenomethionine -> Pi + PPi + se-adenosylselenomethionine in the cytosol. ATP:L-selenomethione S-adenosyltransferase (EC 2.5.1.6), encoded by MAT1A or MAT2A.
- H2O + se-methyl-L-selenocysteine -> H+ + methaneselenol + NH3 + pyruvate in the cytosol. Se-methyl-L-selenocysteine methaneselenol-lyase (deaminating (EC 4.4.1.16), encoded by SCLY.
- ATP + selenomethionine + tRNA(met) -> AMP + PPi + selenomethionyl-tRNA(met) in the cytosol. Selenomethionine:tRNAMet ligase (AMP-forming) (EC 6.1.1.10), encoded by MARS1 or MARS2.
- D-alanine + FAD + H2O -> FADH2 + H+ + NH3 + pyruvate in the peroxisome. D-alanine:oxygen oxidoreductase (deaminating) (EC 1.4.3.3), encoded by DAO.
- DNA + se-adenosylselenomethionine -> DNA-5-methylcytosine + H+ + se-adenosyl-L-selenohomocysteine in the nucleus. DNA (cytosine-5-)-methyltransferase (DNA) (EC 2.1.1.37), encoded by DNMT1 or DNMT3A or DNMT3B.
- D-arginine + FAD + H2O -> 5-guanidino-2-oxopentanoate + FADH2 + H+ + NH3 in the peroxisome. D-Arginine:oxygen oxidoreductase (deaminating) (EC 1.4.3.3), encoded by DAO.
- D-ornithine + FAD + H2O -> 5-amino-2-oxopentanoic acid + FADH2 + H+ + NH3 in the peroxisome. D-Ornithine:oxygen oxidoreductase (deaminating) (EC 1.4.3.3), encoded by DAO.
- 5-methyl-THF + selenohomocysteine -> selenomethionine + THF in the nucleus. Methionine Synthase (EC 2.1.1.13), no gene assigned.
- 5-methyl-THF + selenohomocysteine -> selenomethionine + THF in the endoplasmic reticulum. Methionine Synthase (EC 2.1.1.13), no gene assigned.
- H+ + NADPH + O2 + selenomethionine -> H2O + NADP+ + selenomethionine-se-oxide in the endoplasmic reticulum. Flavin-Containing Monooxygenase (EC 1.14.13.8), encoded by FMO3 or FMO1 or FMO4 or FMO2 or FMO5.
- H+ + hypotaurine + NADH + O2 -> H2O + NAD+ + taurine in the cytosol. flavin containing dimethylaniline monoxygenase (hypotaurine) (EC 1.14.13.8), encoded by FMO1. PMID 32156684.

Genes: PAPSS1, PAPSS2, TXNRD2, TXNRD3, TXNRD1, SEPHS1, SEPHS2, SCLY, CTH, CBS, AHCY, AHCYL2, FMO3, FMO1, FMO4, FMO2, FMO5, MAT1A, MAT2A, MARS1, MARS2, DAO, DNMT1, DNMT3A, DNMT3B

Subsystem: Metabolism of other amino acids